RHEA:21248: RNA-directed RNA polymerase (part 12 of 13)

Enzyme classification: EC 2.7.7.48, RNA-directed RNA polymerase; EC 2.7.7.6, DNA-directed RNA polymerase
Equation: RNA(n) + a ribonucleoside 5'-triphosphate = RNA(n+1) + diphosphate
Participants:
- RNA(n): POLYMER:14527; formula H2O(C5H7O6PR)n, charge (0)(-1)n; polymer of CHEBI:140395
- a ribonucleoside 5'-triphosphate [nucleoside 5'-triphoshate(4−)]: CHEBI:61557; formula C5H8O13P3R, charge -4; SMILES *[C@@H]1O[C@H](COP(=O)([O-])OP(=O)([O-])OP(=O)([O-])[O-])[C@@H](O)[C@H]1O
- RNA(n+1): POLYMER:17342; formula H2O(C5H7O6PR)n+1, charge (0)(-1)n+1; polymer of CHEBI:140395
- diphosphate [diphosphate(3−)]: CHEBI:33019; formula HO7P2, charge -3; SMILES O=P([O-])([O-])OP(=O)([O-])O
Status: approved, chemically balanced.
Gene Ontology function: GO:0034062 5'-3' RNA polymerase activity
Cross-references: EcoCyc DNA-DIRECTED-RNA-POLYMERASE-RXN; MetaCyc DNA-DIRECTED-RNA-POLYMERASE-RXN; MetaCyc RNA-DIRECTED-RNA-POLYMERASE-RXN; KEGG R00444

- Staphylothermus marinus (strain ATCC 43588 / DSM 3639 / JCM 9404 / F1): rpo5, DNA-directed RNA polymerase subunit Rpo5 (A3DMP2; by sequence model); rpo10, DNA-directed RNA polymerase subunit Rpo10 (A3DMR0; by sequence model)
- Staurastrum punctulatum (Green alga) (Cosmoastrum punctulatum): rpoA, DNA-directed RNA polymerase subunit alpha (Q32RU7; by sequence model); rpoB, DNA-directed RNA polymerase subunit beta (Q32RW5; by sequence model); rpoC2, DNA-directed RNA polymerase subunit beta'' (Q32RY2; by sequence model); rpoC1, DNA-directed RNA polymerase subunit beta' (Q32RY3; by sequence model)
- Stenotrophomonas maltophilia (strain K279a): rpoB, DNA-directed RNA polymerase subunit beta (B2FQ38; by sequence model); rpoC, DNA-directed RNA polymerase subunit beta' (B2FQ39; by sequence model); rpoA, DNA-directed RNA polymerase subunit alpha (B2FQK8; by sequence model); rpoZ, DNA-directed RNA polymerase subunit omega (B2FT05; by sequence model)
- Stenotrophomonas maltophilia (strain R551-3): rpoB, DNA-directed RNA polymerase subunit beta (B4SKV6; by sequence model); rpoA, DNA-directed RNA polymerase subunit alpha (B4SLH5; by sequence model); rpoZ, DNA-directed RNA polymerase subunit omega (B4STZ5; by sequence model)
- Stigeoclonium helveticum (Green alga): rpoB1, DNA-directed RNA polymerase subunit beta N-terminal section (Q06SE7); rpoC2, DNA-directed RNA polymerase subunit beta'' (Q06SF2; by sequence model); rpoB2, DNA-directed RNA polymerase subunit beta C-terminal section (Q06SF4); rpoA, DNA-directed RNA polymerase subunit alpha (Q06SF7)
- Strawberry mild yellow edge-associated virus (SMYEaV): RNA replication protein (P28897; by sequence model)
- Streptococcus agalactiae serotype III (strain NEM316): rpoZ, DNA-directed RNA polymerase subunit omega (P66728; by sequence model); rpoA, DNA-directed RNA polymerase subunit alpha (Q8CX32; by sequence model); rpoY, DNA-directed RNA polymerase subunit epsilon (Q8E3F6; by sequence model); rpoC, DNA-directed RNA polymerase subunit beta' (Q8E7J7; by sequence model); rpoB, DNA-directed RNA polymerase subunit beta (Q8E7J8; by sequence model)
- Streptococcus agalactiae serotype Ia (strain ATCC 27591 / A909 / CDC SS700): rpoY, DNA-directed RNA polymerase subunit epsilon (Q3JZC4; by sequence model); rpoZ, DNA-directed RNA polymerase subunit omega (Q3K367; by sequence model); rpoC, DNA-directed RNA polymerase subunit beta' (Q3K3L1; by sequence model); rpoB, DNA-directed RNA polymerase subunit beta (Q3K3L2; by sequence model); rpoA, DNA-directed RNA polymerase subunit alpha (Q3K3U4; by sequence model)
- Streptococcus agalactiae serotype V (strain ATCC BAA-611 / 2603 V/R): rpoZ, DNA-directed RNA polymerase subunit omega (P66729; by sequence model); rpoY, DNA-directed RNA polymerase subunit epsilon (Q8DXT6; by sequence model); rpoC, DNA-directed RNA polymerase subunit beta' (Q8E238; by sequence model); rpoB, DNA-directed RNA polymerase subunit beta (Q8E239; by sequence model); rpoA, DNA-directed RNA polymerase subunit alpha (Q8E2B1; by sequence model)
- Streptococcus equi subsp. equi (strain 4047): rpoZ, DNA-directed RNA polymerase subunit omega (C0M782; by sequence model); rpoB, DNA-directed RNA polymerase subunit beta (C0M7C8; by sequence model); rpoC, DNA-directed RNA polymerase subunit beta' (C0M7R5; by sequence model); rpoY, DNA-directed RNA polymerase subunit epsilon (C0M9J2; by sequence model)
- Streptococcus equi subsp. zooepidemicus (strain H70): rpoB, DNA-directed RNA polymerase subunit beta (C0MEE3; by sequence model); rpoC, DNA-directed RNA polymerase subunit beta' (C0MEE4; by sequence model); rpoY, DNA-directed RNA polymerase subunit epsilon (C0MF12; by sequence model); rpoZ, DNA-directed RNA polymerase subunit omega (C0MH28; by sequence model)
- Streptococcus equi subsp. zooepidemicus (strain MGCS10565): rpoB, DNA-directed RNA polymerase subunit beta (B4U047; by sequence model); rpoY, DNA-directed RNA polymerase subunit epsilon (B4U0X4; by sequence model); rpoZ, DNA-directed RNA polymerase subunit omega (B4U4H7; by sequence model)
- Streptococcus gordonii (strain Challis / ATCC 35105 / BCRC 15272 / CH1 / DL1 / V288): rpoY, DNA-directed RNA polymerase subunit epsilon (A8AUS9; by sequence model); rpoC, DNA-directed RNA polymerase subunit beta' (A8AZI2; by sequence model); rpoB, DNA-directed RNA polymerase subunit beta (A8AZI3; by sequence model); rpoA, DNA-directed RNA polymerase subunit alpha (A8AZJ9; by sequence model)
- Streptococcus mutans serotype c (strain ATCC 700610 / UA159): rpoA, DNA-directed RNA polymerase subunit alpha (Q8DS36; by sequence model); rpoB, DNA-directed RNA polymerase subunit beta (Q8DS46; by sequence model); rpoC, DNA-directed RNA polymerase subunit beta' (Q8DS47; by sequence model); rpoZ, DNA-directed RNA polymerase subunit omega (Q8DVK5; by sequence model); rpoY, DNA-directed RNA polymerase subunit epsilon (Q8DVU6; by sequence model)
- Streptococcus pneumoniae (strain 70585): rpoZ, DNA-directed RNA polymerase subunit omega (C1C8X4; by sequence model); rpoC, DNA-directed RNA polymerase subunit beta' (C1CA05; by sequence model); rpoB, DNA-directed RNA polymerase subunit beta (C1CA06; by sequence model); rpoY, DNA-directed RNA polymerase subunit epsilon (C1CAF1; by sequence model)
- Streptococcus pneumoniae (strain ATCC 700669 / Spain 23F-1): rpoY, DNA-directed RNA polymerase subunit epsilon (B8ZK08; by sequence model); rpoZ, DNA-directed RNA polymerase subunit omega (B8ZMR0; by sequence model); rpoC, DNA-directed RNA polymerase subunit beta' (B8ZNW6; by sequence model); rpoB, DNA-directed RNA polymerase subunit beta (B8ZNW7; by sequence model)
- Streptococcus pneumoniae (strain ATCC BAA-255 / R6): rpoA, DNA-directed RNA polymerase subunit alpha (P66709; by sequence model); rpoZ, DNA-directed RNA polymerase subunit omega (P66731; by sequence model); rpoB, DNA-directed RNA polymerase subunit beta (Q8DNF0; by sequence model); rpoC, DNA-directed RNA polymerase subunit beta' (Q8DNF1; by sequence model); rpoY, DNA-directed RNA polymerase subunit epsilon (Q8DRH6; by sequence model)
- Streptococcus pneumoniae (strain CGSP14): rpoC, DNA-directed RNA polymerase subunit beta' (B2IM39; by sequence model); rpoY, DNA-directed RNA polymerase subunit epsilon (B2IRK6; by sequence model); rpoZ, DNA-directed RNA polymerase subunit omega (B2IS88; by sequence model)
- Streptococcus pneumoniae (strain Hungary19A-6): rpoZ, DNA-directed RNA polymerase subunit omega (B1I7K0; by sequence model); rpoY, DNA-directed RNA polymerase subunit epsilon (B1I837; by sequence model); rpoC, DNA-directed RNA polymerase subunit beta' (B1I8R3; by sequence model); rpoB, DNA-directed RNA polymerase subunit beta (B1I8R4; by sequence model)
- Streptococcus pneumoniae (strain JJA): rpoY, DNA-directed RNA polymerase subunit epsilon (C1CBU5; by sequence model); rpoZ, DNA-directed RNA polymerase subunit omega (C1CFV9; by sequence model); rpoC, DNA-directed RNA polymerase subunit beta' (C1CGP3; by sequence model); rpoB, DNA-directed RNA polymerase subunit beta (C1CGP4; by sequence model)
- Streptococcus pneumoniae (strain P1031): rpoY, DNA-directed RNA polymerase subunit epsilon (C1CI34; by sequence model); rpoZ, DNA-directed RNA polymerase subunit omega (C1CM73; by sequence model); rpoC, DNA-directed RNA polymerase subunit beta' (C1CMQ7; by sequence model); rpoB, DNA-directed RNA polymerase subunit beta (C1CMQ8; by sequence model)
- Streptococcus pneumoniae (strain Taiwan19F-14): rpoY, DNA-directed RNA polymerase subunit epsilon (C1CP08; by sequence model); rpoZ, DNA-directed RNA polymerase subunit omega (C1CSZ6; by sequence model); rpoC, DNA-directed RNA polymerase subunit beta' (C1CTL3; by sequence model); rpoB, DNA-directed RNA polymerase subunit beta (C1CTL4; by sequence model)
- Streptococcus pneumoniae serotype 19F (strain G54): rpoC, DNA-directed RNA polymerase subunit beta' (B5E2F2; by sequence model); rpoB, DNA-directed RNA polymerase subunit beta (B5E2F3; by sequence model); rpoY, DNA-directed RNA polymerase subunit epsilon (B5E609; by sequence model); rpoZ, DNA-directed RNA polymerase subunit omega (B5E7F9; by sequence model)
- Streptococcus pneumoniae serotype 2 (strain D39 / NCTC 7466): rpoB, DNA-directed RNA polymerase subunit beta (Q04IK6; by sequence model); rpoC, DNA-directed RNA polymerase subunit beta' (Q04IK7; by sequence model); rpoZ, DNA-directed RNA polymerase subunit omega (Q04J38; by sequence model); rpoA, DNA-directed RNA polymerase subunit alpha (Q04ML1; by sequence model); rpoY, DNA-directed RNA polymerase subunit epsilon (Q04MU7; by sequence model)
- Streptococcus pneumoniae serotype 4 (strain ATCC BAA-334 / TIGR4): rpoA, DNA-directed RNA polymerase subunit alpha (P66708; by sequence model); rpoZ, DNA-directed RNA polymerase subunit omega (P66730; by sequence model); rpoB, DNA-directed RNA polymerase subunit beta (Q97NQ7; by sequence model); rpoC, DNA-directed RNA polymerase subunit beta' (Q97NQ8; by sequence model); rpoY, DNA-directed RNA polymerase subunit epsilon (Q97T34; by sequence model)
- Streptococcus pyogenes: rpoC, DNA-directed RNA polymerase subunit beta' (P0C0D9; by similarity)
- Streptococcus pyogenes serotype M1: rpoC, DNA-directed RNA polymerase subunit beta' (P0C0E0; by sequence model); rpoA, DNA-directed RNA polymerase subunit alpha (P66710; by sequence model); rpoZ, DNA-directed RNA polymerase subunit omega (P68840); rpoY, DNA-directed RNA polymerase subunit epsilon (Q99Y43; by sequence model); rpoB, DNA-directed RNA polymerase subunit beta (Q9A1U1; by sequence model)
- Streptococcus pyogenes serotype M12 (strain MGAS2096): rpoY, DNA-directed RNA polymerase subunit epsilon (Q1J9Y9; by sequence model); rpoZ, DNA-directed RNA polymerase subunit omega (Q1JAJ5; by sequence model); rpoC, DNA-directed RNA polymerase subunit beta' (Q1JE19; by sequence model); rpoB, DNA-directed RNA polymerase subunit beta (Q1JE20; by sequence model); rpoA, DNA-directed RNA polymerase subunit alpha (Q1JE33; by sequence model)
- Streptococcus pyogenes serotype M12 (strain MGAS9429): rpoY, DNA-directed RNA polymerase subunit epsilon (Q1JK37; by sequence model); rpoZ, DNA-directed RNA polymerase subunit omega (Q1JKP7; by sequence model); rpoC, DNA-directed RNA polymerase subunit beta' (Q1JNX6; by sequence model); rpoB, DNA-directed RNA polymerase subunit beta (Q1JNX8; by sequence model); rpoA, DNA-directed RNA polymerase subunit alpha (Q1JNZ1; by sequence model)
- Streptococcus pyogenes serotype M18 (strain MGAS8232): rpoA, DNA-directed RNA polymerase subunit alpha (P66711; by sequence model); rpoZ, DNA-directed RNA polymerase subunit omega (P68842); rpoY, DNA-directed RNA polymerase subunit epsilon (Q7CMT4; by sequence model); rpoC, DNA-directed RNA polymerase subunit beta' (Q8P2Y2; by sequence model); rpoB, DNA-directed RNA polymerase subunit beta (Q8P2Y3; by sequence model)
- Streptococcus pyogenes serotype M2 (strain MGAS10270): rpoZ, DNA-directed RNA polymerase subunit omega (Q1JFN8; by sequence model); rpoC, DNA-directed RNA polymerase subunit beta' (Q1JJ22; by sequence model); rpoB, DNA-directed RNA polymerase subunit beta (Q1JJ23; by sequence model); rpoA, DNA-directed RNA polymerase subunit alpha (Q1JJ35; by sequence model)
- Streptococcus pyogenes serotype M28 (strain MGAS6180): rpoY, DNA-directed RNA polymerase subunit epsilon (Q48RG4; by sequence model); rpoZ, DNA-directed RNA polymerase subunit omega (Q48S19; by sequence model); rpoC, DNA-directed RNA polymerase subunit beta' (Q48VR0; by sequence model); rpoB, DNA-directed RNA polymerase subunit beta (Q48VR1; by sequence model); rpoA, DNA-directed RNA polymerase subunit alpha (Q48VS3; by sequence model)
- Streptococcus pyogenes serotype M3 (strain ATCC BAA-595 / MGAS315): rpoA, DNA-directed RNA polymerase subunit alpha (P0DF28; by sequence model); rpoB, DNA-directed RNA polymerase subunit beta (P0DF30; by sequence model); rpoC, DNA-directed RNA polymerase subunit beta' (P0DF32; by sequence model); rpoZ, DNA-directed RNA polymerase subunit omega (P0DF36); rpoY, DNA-directed RNA polymerase subunit epsilon (P0DH18; by sequence model)
- Streptococcus pyogenes serotype M3 (strain SSI-1): rpoA, DNA-directed RNA polymerase subunit alpha (P0DF29; by sequence model); rpoB, DNA-directed RNA polymerase subunit beta (P0DF31; by sequence model); rpoC, DNA-directed RNA polymerase subunit beta' (P0DF33; by sequence model); rpoZ, DNA-directed RNA polymerase subunit omega (P0DF37); rpoY, DNA-directed RNA polymerase subunit epsilon (P0DH19; by sequence model)
- Streptococcus pyogenes serotype M4 (strain MGAS10750): rpoZ, DNA-directed RNA polymerase subunit omega (Q1J5I7; by sequence model); rpoC, DNA-directed RNA polymerase subunit beta' (Q1J8X0; by sequence model); rpoB, DNA-directed RNA polymerase subunit beta (Q1J8X1; by sequence model); rpoA, DNA-directed RNA polymerase subunit alpha (Q1J8Y7; by sequence model)
- Streptococcus pyogenes serotype M49 (strain NZ131): rpoY, DNA-directed RNA polymerase subunit epsilon (B5XIE6; by sequence model); rpoB, DNA-directed RNA polymerase subunit beta (B5XJ72; by sequence model); rpoZ, DNA-directed RNA polymerase subunit omega (B5XMI5; by sequence model)
- Streptococcus pyogenes serotype M5 (strain Manfredo): rpoA, DNA-directed RNA polymerase subunit alpha (A2RC40; by sequence model); rpoB, DNA-directed RNA polymerase subunit beta (A2RC51; by sequence model); rpoC, DNA-directed RNA polymerase subunit beta' (A2RC52; by sequence model); rpoY, DNA-directed RNA polymerase subunit epsilon (A2RCM6; by sequence model); rpoZ, DNA-directed RNA polymerase subunit omega (A2RD68; by sequence model)
- Streptococcus pyogenes serotype M6 (strain ATCC BAA-946 / MGAS10394): rpoY, DNA-directed RNA polymerase subunit epsilon (Q5XA23; by sequence model); rpoZ, DNA-directed RNA polymerase subunit omega (Q5XAP2); rpoC, DNA-directed RNA polymerase subunit beta' (Q5XE96; by sequence model); rpoB, DNA-directed RNA polymerase subunit beta (Q5XE97; by sequence model); rpoA, DNA-directed RNA polymerase subunit alpha (Q5XEA9; by sequence model)
- Streptococcus sanguinis (strain SK36): rpoA, DNA-directed RNA polymerase subunit alpha (A3CK90; by sequence model); rpoB, DNA-directed RNA polymerase subunit beta (A3CKD3; by sequence model); rpoC, DNA-directed RNA polymerase subunit beta' (A3CKD4; by sequence model); rpoY, DNA-directed RNA polymerase subunit epsilon (A3CKR5; by sequence model); rpoZ, DNA-directed RNA polymerase subunit omega (A3CPX6; by sequence model)
- Streptococcus suis (strain 05ZYH33): rpoA, DNA-directed RNA polymerase subunit alpha (A4VSH8; by sequence model); rpoB, DNA-directed RNA polymerase subunit beta (A4VSK2; by sequence model); rpoC, DNA-directed RNA polymerase subunit beta' (A4VSK3; by sequence model); rpoZ, DNA-directed RNA polymerase subunit omega (A4VTF1; by sequence model)
- Streptococcus suis (strain 98HAH33): rpoA, DNA-directed RNA polymerase subunit alpha (A4VYR8; by sequence model); rpoB, DNA-directed RNA polymerase subunit beta (A4VYU3; by sequence model); rpoC, DNA-directed RNA polymerase subunit beta' (A4VYU4; by sequence model); rpoZ, DNA-directed RNA polymerase subunit omega (A4VZM9; by sequence model)
- Streptococcus thermophilus (strain ATCC BAA-250 / LMG 18311): rpoA, DNA-directed RNA polymerase subunit alpha (Q5M2D9; by sequence model); rpoB, DNA-directed RNA polymerase subunit beta (Q5M2F5; by sequence model); rpoC, DNA-directed RNA polymerase subunit beta' (Q5M2F6; by sequence model); rpoY, DNA-directed RNA polymerase subunit epsilon (Q5M2N4; by sequence model); rpoZ, DNA-directed RNA polymerase subunit omega (Q5M3I5; by sequence model)
- Streptococcus thermophilus (strain ATCC BAA-491 / LMD-9): rpoA, DNA-directed RNA polymerase subunit alpha (Q03IH7; by sequence model); rpoB, DNA-directed RNA polymerase subunit beta (Q03IK2; by sequence model); rpoC, DNA-directed RNA polymerase subunit beta' (Q03IK3; by sequence model); rpoY, DNA-directed RNA polymerase subunit epsilon (Q03IT3; by sequence model); rpoZ, DNA-directed RNA polymerase subunit omega (Q03JR1; by sequence model)
- Streptococcus thermophilus (strain CNRZ 1066): rpoA, DNA-directed RNA polymerase subunit alpha (Q5LXT7; by sequence model); rpoB, DNA-directed RNA polymerase subunit beta (Q5LXV3; by sequence model); rpoC, DNA-directed RNA polymerase subunit beta' (Q5LXV4; by sequence model); rpoY, DNA-directed RNA polymerase subunit epsilon (Q5LY29; by sequence model); rpoZ, DNA-directed RNA polymerase subunit omega (Q5LYX2; by sequence model)
- Streptococcus uberis (strain ATCC BAA-854 / 0140J): rpoB, DNA-directed RNA polymerase subunit beta (B9DSZ5; by sequence model); rpoC, DNA-directed RNA polymerase subunit beta' (B9DSZ6; by sequence model); rpoZ, DNA-directed RNA polymerase subunit omega (B9DV47; by sequence model); rpoY, DNA-directed RNA polymerase subunit epsilon (B9DVR0; by sequence model)
- Streptomyces avermitilis (strain ATCC 31267 / DSM 46492 / JCM 5070 / NBRC 14893 / NCIMB 12804 / NRRL 8165 / MA-4680): rpoA1, DNA-directed RNA polymerase subunit alpha (P60313; by sequence model); rpoZ, DNA-directed RNA polymerase subunit omega (Q827Q2; by sequence model); rpoC, DNA-directed RNA polymerase subunit beta' (Q82DQ4; by sequence model); rpoB, DNA-directed RNA polymerase subunit beta (Q82DQ5; by sequence model); rpoA2, DNA-directed RNA polymerase subunit alpha (Q82QR5; by sequence model)
- Streptomyces coelicolor (strain ATCC BAA-471 / A3(2) / M145): rpoA, DNA-directed RNA polymerase subunit alpha (P60312; by sequence model); rpoC, DNA-directed RNA polymerase subunit beta' (Q8CJT1; by sequence model); rpoZ, DNA-directed RNA polymerase subunit omega (Q9KXS1); rpoB, DNA-directed RNA polymerase subunit beta (Q9L0L0; by sequence model)
- Streptomyces granaticolor: rpoA, DNA-directed RNA polymerase subunit alpha (Q9X4V6; by sequence model)
- Streptomyces griseus subsp. griseus (strain JCM 4626 / CBS 651.72 / NBRC 13350 / KCC S-0626 / ISP 5235): rpoA, DNA-directed RNA polymerase subunit alpha (B1W3Y0; by sequence model); rpoC, DNA-directed RNA polymerase subunit beta' (B1W441; by sequence model); rpoZ, DNA-directed RNA polymerase subunit omega (B1W468; by sequence model)
- Streptomyces kasugaensis: rpoZ, DNA-directed RNA polymerase subunit omega (Q8GAU3)
- Striped jack nervous necrosis virus (SjNNV): RNA-directed RNA polymerase (Q9QAZ8; by sequence model)
- Stutzerimonas stutzeri (strain A1501) (Pseudomonas stutzeri): rpoZ, DNA-directed RNA polymerase subunit omega (A4VGR5; by sequence model); rpoB, DNA-directed RNA polymerase subunit beta (A4VHM3; by sequence model); rpoC, DNA-directed RNA polymerase subunit beta' (A4VHM4; by sequence model); rpoA, DNA-directed RNA polymerase subunit alpha (A4VHQ5; by sequence model)
- Sudan ebolavirus (strain Human/Uganda/Gulu/2000) (SEBOV) (Sudan Ebola virus): L, RNA-directed RNA polymerase L (Q5XX01; by sequence model)
- Sudan ebolavirus (strain Maleo-79) (SEBOV) (Sudan Ebola virus): L, RNA-directed RNA polymerase L (Q66802; by sequence model)
- Sugarcane mosaic virus (strain SC): Genome polyprotein (P25242; by sequence model)
- Sulfurihydrogenibium sp. (strain YO3AOP1): rpoC, DNA-directed RNA polymerase subunit beta' (B2V7L9; by sequence model)
- Sulfurimonas denitrificans (strain ATCC 33889 / DSM 1251) (Thiomicrospira denitrificans (strain ATCC 33889 / DSM 1251)): rpoC, DNA-directed RNA polymerase subunit beta' (Q30TP6; by sequence model); rpoB, DNA-directed RNA polymerase subunit beta (Q30TP7; by sequence model); rpoA, DNA-directed RNA polymerase subunit alpha (Q30TS3; by sequence model)
- Sulfurisphaera tokodaii (strain DSM 16993 / JCM 10545 / NBRC 100140 / 7) (Sulfolobus tokodaii): rpo11, DNA-directed RNA polymerase subunit Rpo11 (Q96YA7; by sequence model); rpo3, DNA-directed RNA polymerase subunit Rpo3 (Q96YW0; by sequence model); rpo10, DNA-directed RNA polymerase subunit Rpo10 (Q96YW4; by sequence model); rpo6, DNA-directed RNA polymerase subunit Rpo6 (Q972B1; by sequence model); rpo12, DNA-directed RNA polymerase subunit Rpo12 (Q975R9; by sequence model); rpo5, DNA-directed RNA polymerase subunit Rpo5 (Q976A3; by sequence model); rpo1C, DNA-directed RNA polymerase subunit Rpo1C (Q976A6; by sequence model)
- Sulfurovum sp. (strain NBC37-1): rpoB, DNA-directed RNA polymerase subunit beta (A6Q6I2; by sequence model); rpoC, DNA-directed RNA polymerase subunit beta' (A6Q6I3; by sequence model); rpoZ, DNA-directed RNA polymerase subunit omega (A6QB34; by sequence model); rpoA, DNA-directed RNA polymerase subunit alpha (A6QCS4; by sequence model)
- Sunn-hemp mosaic virus (SHMV) (TMV strain cowpea): Replicase large subunit (P89202; by sequence model)
- Sweet potato mild mottle virus (isolate Salazar) (SPMMV): Genome polyprotein (P89201; by sequence model)
- Swine vesicular disease virus (strain H/3 '76) (SVDV): Genome polyprotein (P16604; by sequence model)
- Swine vesicular disease virus (strain UKG/27/72) (SVDV): Genome polyprotein (P13900; by sequence model)
- Symbiobacterium thermophilum (strain DSM 24528 / JCM 14929 / IAM 14863 / T): rpoB, DNA-directed RNA polymerase subunit beta (Q67JT3; by sequence model); rpoC, DNA-directed RNA polymerase subunit beta' (Q67JT4; by sequence model); rpoA, DNA-directed RNA polymerase subunit alpha (Q67JX1; by sequence model); rpoZ, DNA-directed RNA polymerase subunit omega (Q67PR8; by sequence model)
- Synechococcus elongatus (strain ATCC 33912 / PCC 7942 / FACHB-805) (Anacystis nidulans R2): rpoC1, DNA-directed RNA polymerase subunit gamma (P42079; by sequence model); rpoA, DNA-directed RNA polymerase subunit alpha (Q31L30; by sequence model); rpoZ, DNA-directed RNA polymerase subunit omega (Q31MH9; by sequence model); rpoC2, DNA-directed RNA polymerase subunit beta' (Q31N15; by sequence model); rpoB, DNA-directed RNA polymerase subunit beta (Q31N17; by sequence model)
- Synechococcus sp. (strain ATCC 27144 / PCC 6301 / SAUG 1402/1) (Anacystis nidulans): rpoA, DNA-directed RNA polymerase subunit alpha (O24710; by sequence model); rpoC2, DNA-directed RNA polymerase subunit beta' (Q5MZ21; by sequence model); rpoC1, DNA-directed RNA polymerase subunit gamma (Q5MZ22; by sequence model); rpoB, DNA-directed RNA polymerase subunit beta (Q5MZ23; by sequence model); rpoZ, DNA-directed RNA polymerase subunit omega (Q5MZE9; by sequence model)
- Synechococcus sp. (strain CC9311): rpoB, DNA-directed RNA polymerase subunit beta (Q0I7L7; by sequence model); rpoC1, DNA-directed RNA polymerase subunit gamma (Q0I7L8; by sequence model); rpoC2, DNA-directed RNA polymerase subunit beta' (Q0I7L9; by sequence model); rpoZ, DNA-directed RNA polymerase subunit omega (Q0I7V6; by sequence model); rpoA, DNA-directed RNA polymerase subunit alpha (Q0ID28; by sequence model)
- Synechococcus sp. (strain CC9605): rpoZ, DNA-directed RNA polymerase subunit omega (Q3AHN5; by sequence model); rpoB, DNA-directed RNA polymerase subunit beta (Q3AHX5; by sequence model); rpoC1, DNA-directed RNA polymerase subunit gamma (Q3AHX6; by sequence model); rpoC2, DNA-directed RNA polymerase subunit beta' (Q3AHX7; by sequence model); rpoA, DNA-directed RNA polymerase subunit alpha (Q3AMQ3; by sequence model)
- Synechococcus sp. (strain CC9902): rpoA, DNA-directed RNA polymerase subunit alpha (Q3AW70; by sequence model); rpoC2, DNA-directed RNA polymerase subunit beta' (Q3AZA2; by sequence model); rpoC1, DNA-directed RNA polymerase subunit gamma (Q3AZA3; by sequence model); rpoB, DNA-directed RNA polymerase subunit beta (Q3AZA4; by sequence model); rpoZ, DNA-directed RNA polymerase subunit omega (Q3AZJ0; by sequence model)
- Synechococcus sp. (strain JA-2-3B'a(2-13)) (Cyanobacteria bacterium Yellowstone B-Prime): rpoC2, DNA-directed RNA polymerase subunit beta' (Q2JJ17; by sequence model); rpoC1, DNA-directed RNA polymerase subunit gamma (Q2JJ18; by sequence model); rpoB, DNA-directed RNA polymerase subunit beta (Q2JJ19; by sequence model); rpoZ, DNA-directed RNA polymerase subunit omega (Q2JJC6; by sequence model); rpoA, DNA-directed RNA polymerase subunit alpha (Q2JL74; by sequence model)
- Synechococcus sp. (strain JA-3-3Ab) (Cyanobacteria bacterium Yellowstone A-Prime): rpoC2, DNA-directed RNA polymerase subunit beta' (Q2JQT4; by sequence model); rpoC1, DNA-directed RNA polymerase subunit gamma (Q2JQT5; by sequence model); rpoA, DNA-directed RNA polymerase subunit alpha (Q2JUJ5; by sequence model); rpoB, DNA-directed RNA polymerase subunit beta (Q2JX64; by sequence model); rpoZ, DNA-directed RNA polymerase subunit omega (Q2JXT8; by sequence model)
- Synechococcus sp. (strain RCC307): rpoC2, DNA-directed RNA polymerase subunit beta' (A5GVF0; by sequence model); rpoC1, DNA-directed RNA polymerase subunit gamma (A5GVF1; by sequence model); rpoB, DNA-directed RNA polymerase subunit beta (A5GVF3; by sequence model); rpoA, DNA-directed RNA polymerase subunit alpha (A5GVY3; by sequence model)
- Synechococcus sp. (strain WH7803): rpoA, DNA-directed RNA polymerase subunit alpha (A5GIS2; by sequence model); rpoZ, DNA-directed RNA polymerase subunit omega (A5GNA0; by sequence model); rpoC2, DNA-directed RNA polymerase subunit beta' (A5GNH1; by sequence model); rpoB, DNA-directed RNA polymerase subunit beta (A5GNH3; by sequence model); rpoC1, DNA-directed RNA polymerase subunit gamma (Q55346; by sequence model)
- Synechococcus sp. (strain WH8103): rpoC1, DNA-directed RNA polymerase subunit gamma (Q55348; by similarity)
- Synechocystis sp. (strain ATCC 27184 / PCC 6803 / Kazusa): rpoA, DNA-directed RNA polymerase subunit alpha (P73297; by sequence model); rpoC2, DNA-directed RNA polymerase subunit beta' (P73334; by sequence model); rpoC1, DNA-directed RNA polymerase subunit gamma (P74177; by sequence model); rpoZ, DNA-directed RNA polymerase subunit omega (P74352); rpoB, DNA-directed RNA polymerase subunit beta (P77965; by sequence model)
- Syntrophobacter fumaroxidans (strain DSM 10017 / MPOB): rpoB, DNA-directed RNA polymerase subunit beta (A0LII4; by sequence model); rpoC, DNA-directed RNA polymerase subunit beta' (A0LII5; by sequence model); rpoA, DNA-directed RNA polymerase subunit alpha (A0LIL7; by sequence model); rpoZ, DNA-directed RNA polymerase subunit omega (A0LJ43; by sequence model)
- Syntrophomonas wolfei subsp. wolfei (strain DSM 2245B / Goettingen): rpoB, DNA-directed RNA polymerase subunit beta (Q0AUH2; by sequence model); rpoC, DNA-directed RNA polymerase subunit beta' (Q0AUH3; by sequence model); rpoA, DNA-directed RNA polymerase subunit alpha (Q0AUK9; by sequence model); rpoZ, DNA-directed RNA polymerase subunit omega (Q0AXK9; by sequence model)
- Syntrophotalea carbinolica (strain DSM 2380 / NBRC 103641 / GraBd1) (Pelobacter carbinolicus): rpoZ, DNA-directed RNA polymerase subunit omega (Q3A522; by sequence model); rpoA, DNA-directed RNA polymerase subunit alpha (Q3A6M0; by sequence model); rpoC, DNA-directed RNA polymerase subunit beta' (Q3A6Q3; by sequence model); rpoB, DNA-directed RNA polymerase subunit beta (Q3A6Q4; by sequence model)
- Syntrophus aciditrophicus (strain SB): rpoZ, DNA-directed RNA polymerase subunit omega (Q2LQ83; by sequence model); rpoC, DNA-directed RNA polymerase subunit beta' (Q2LQ86; by sequence model); rpoB, DNA-directed RNA polymerase subunit beta (Q2LQ87; by sequence model); rpoA, DNA-directed RNA polymerase subunit alpha (Q2LQC9; by sequence model)
- Tacaribe virus (strain Franze-Fernandez) (TCRV): L, RNA-directed RNA polymerase L (P20430; by sequence model)
- Taeniatherum caput-medusae (Medusahead) (Elymus caput-medusae): rpoA, DNA-directed RNA polymerase subunit alpha (Q7GED0; by sequence model)
- Takakia lepidozioides (Moss): rpoA, DNA-directed RNA polymerase subunit alpha (Q60F88; by sequence model)
- Tamarillo mosaic virus: Genome polyprotein (P22556; by sequence model)
- Tamiami mammarenavirus (isolate Rat/United States/W 10777/1964) (TAMV): L, RNA-directed RNA polymerase L (A9JR23; by sequence model)
- Taro vein chlorosis virus (TAVCV): L, RNA-directed RNA polymerase L (Q5GA85; by sequence model)
- Tembusu virus (TMUV): Genome polyprotein (G1CRV4; by sequence model)
- Teredinibacter turnerae (strain ATCC 39867 / T7901): rpoZ, DNA-directed RNA polymerase subunit omega (C5BLF6; by sequence model); rpoB, DNA-directed RNA polymerase subunit beta (C5BQ39; by sequence model)
- Tetradesmus obliquus (Green alga) (Acutodesmus obliquus): rpoA, DNA-directed RNA polymerase subunit alpha (P19587); rpoC1, DNA-directed RNA polymerase subunit beta' (Q1KVT3; by sequence model); rpoB1, DNA-directed RNA polymerase subunit beta N-terminal section (Q1KVX4); rpoB2, DNA-directed RNA polymerase subunit beta C-terminal section (Q1KVX5); rpoC2, DNA-directed RNA polymerase subunit beta'' (Q1KVX8; by sequence model)
- Thalassiosira pseudonana (Marine diatom) (Cyclotella nana): rpoC2, DNA-directed RNA polymerase subunit beta'' (A0T0Q9; by sequence model); rpoC1, DNA-directed RNA polymerase subunit beta' (A0T0R0; by sequence model); rpoB, DNA-directed RNA polymerase subunit beta (A0T0R1; by sequence model); rpoA, DNA-directed RNA polymerase subunit alpha (A0T0Z4; by sequence model)
- Theiler's murine encephalomyelitis virus (strain BeAn 8386) (TMEV): Genome polyprotein (P08544; by sequence model)
- Theiler's murine encephalomyelitis virus (strain DA) (TMEV): Genome polyprotein (P13899; by sequence model)
- Theiler's murine encephalomyelitis virus (strain GDVII) (TMEV): Genome polyprotein (P08545; by sequence model)
- Theileria parva (East coast fever infection agent): rpoB, DNA-directed RNA polymerase subunit beta (Q4MY95)
- Thermoanaerobacter pseudethanolicus (strain ATCC 33223 / 39E) (Clostridium thermohydrosulfuricum): rpoZ, DNA-directed RNA polymerase subunit omega (B0KA14; by sequence model); rpoB, DNA-directed RNA polymerase subunit beta (B0KCJ2; by sequence model); rpoC, DNA-directed RNA polymerase subunit beta' (B0KCJ3; by sequence model); rpoA, DNA-directed RNA polymerase subunit alpha (B0KCM8; by sequence model)
- Thermoanaerobacter sp. (strain X514): rpoZ, DNA-directed RNA polymerase subunit omega (B0K295; by sequence model); rpoB, DNA-directed RNA polymerase subunit beta (B0K5G8; by sequence model); rpoC, DNA-directed RNA polymerase subunit beta' (B0K5G9; by sequence model); rpoA, DNA-directed RNA polymerase subunit alpha (B0K5S1; by sequence model)
- Thermobifida fusca (strain YX): rpoB, DNA-directed RNA polymerase subunit beta (Q47LI5; by sequence model); rpoC, DNA-directed RNA polymerase subunit beta' (Q47LI6; by sequence model); rpoA, DNA-directed RNA polymerase subunit alpha (Q47LM1; by sequence model); rpoZ, DNA-directed RNA polymerase subunit omega (Q47R16; by sequence model)
- Thermococcus celer (strain ATCC 35543 / DSM 2476 / JCM 8558 / Vu 13): rpo1C, DNA-directed RNA polymerase subunit Rpo1C (P29158; by sequence model); rpo1N, DNA-directed RNA polymerase subunit Rpo1N (P31813; by sequence model); rpo2, DNA-directed RNA polymerase subunit Rpo2 (P31814; by similarity); rpo5, DNA-directed RNA polymerase subunit Rpo5 (P31815; by sequence model)
- Thermococcus gammatolerans (strain DSM 15229 / JCM 11827 / EJ3): rpo1C, DNA-directed RNA polymerase subunit Rpo1C (C5A207; by sequence model); rpo5, DNA-directed RNA polymerase subunit Rpo5 (C5A210; by sequence model); rpo6, DNA-directed RNA polymerase subunit Rpo6 (C5A244; by sequence model); rpo11, DNA-directed RNA polymerase subunit Rpo11 (C5A5J3; by sequence model)
- Thermococcus kodakarensis (strain ATCC BAA-918 / JCM 12380 / KOD1) (Pyrococcus kodakaraensis (strain KOD1)): rpo12, DNA-directed RNA polymerase subunit Rpo12 (Q5JDM8; by sequence model); rpo5, DNA-directed RNA polymerase subunit Rpo5 (Q5JE31; by sequence model); rpo1C, DNA-directed RNA polymerase subunit Rpo1C (Q5JE34; by sequence model); rpo11, DNA-directed RNA polymerase subunit Rpo11 (Q5JE88; by sequence model); rpo10, DNA-directed RNA polymerase subunit Rpo10 (Q5JJC9; by sequence model); rpo6, DNA-directed RNA polymerase subunit Rpo6 (Q5JJD0; by sequence model); rpo3, DNA-directed RNA polymerase subunit Rpo3 (Q5JJF4; by sequence model)
- Thermococcus onnurineus (strain NA1): rpo10, DNA-directed RNA polymerase subunit Rpo10 (B6YSQ7; by sequence model); rpo6, DNA-directed RNA polymerase subunit Rpo6 (B6YSQ8; by sequence model); rpo5, DNA-directed RNA polymerase subunit Rpo5 (B6YT14; by sequence model); rpo1C, DNA-directed RNA polymerase subunit Rpo1C (B6YT17; by sequence model); rpo11, DNA-directed RNA polymerase subunit Rpo11 (B6YTH7; by sequence model); rpo12, DNA-directed RNA polymerase subunit Rpo12 (B6YTZ7; by sequence model)
- Thermococcus sibiricus (strain DSM 12597 / MM 739): rpo5, DNA-directed RNA polymerase subunit Rpo5 (C6A1F8; by sequence model); rpo11, DNA-directed RNA polymerase subunit Rpo11 (C6A1R5; by sequence model)
- Thermodesulfovibrio yellowstonii (strain ATCC 51303 / DSM 11347 / YP87): rpoC, DNA-directed RNA polymerase subunit beta' (B5YFV7; by sequence model); rpoZ, DNA-directed RNA polymerase subunit omega (B5YJ35; by sequence model)
- Thermofilum pendens (strain DSM 2475 / Hrk 5): rpo5, DNA-directed RNA polymerase subunit Rpo5 (A1RWW7; by sequence model); rpo6, DNA-directed RNA polymerase subunit Rpo6 (A1RWX0; by sequence model)
- Thermoplasma acidophilum (strain ATCC 25905 / DSM 1728 / JCM 9062 / NBRC 15155 / AMRC-C165): rpo1N, DNA-directed RNA polymerase subunit Rpo1N (Q03585; by sequence model); rpo1C, DNA-directed RNA polymerase subunit Rpo1C (Q03586; by sequence model); rpo2, DNA-directed RNA polymerase subunit Rpo2 (Q03587; by similarity); rpo5, DNA-directed RNA polymerase subunit Rpo5 (Q03588; by sequence model); rpo11, DNA-directed RNA polymerase subunit Rpo11 (Q9HIC5; by sequence model); rpo6, DNA-directed RNA polymerase subunit Rpo6 (Q9HJ14; by sequence model); rpo3, DNA-directed RNA polymerase subunit Rpo3 (Q9HJD9; by sequence model); rpo10, DNA-directed RNA polymerase subunit Rpo10 (Q9HL09; by sequence model)
- Thermoplasma volcanium (strain ATCC 51530 / DSM 4299 / JCM 9571 / NBRC 15438 / GSS1): rpo6, DNA-directed RNA polymerase subunit Rpo6 (P58232; by sequence model); rpo11, DNA-directed RNA polymerase subunit Rpo11 (Q978F5; by sequence model); rpo5, DNA-directed RNA polymerase subunit Rpo5 (Q979F2; by sequence model); rpo1C, DNA-directed RNA polymerase subunit Rpo1C (Q979F5; by sequence model); rpo10, DNA-directed RNA polymerase subunit Rpo10 (Q979K0; by sequence model); rpo3, DNA-directed RNA polymerase subunit Rpo3 (Q97B93; by sequence model)
- Thermosipho africanus (strain TCF52B): rpoC, DNA-directed RNA polymerase subunit beta' (B7ICR2; by sequence model); rpoB, DNA-directed RNA polymerase subunit beta (B7ICR3; by sequence model); rpoZ, DNA-directed RNA polymerase subunit omega (B7IFG6; by sequence model)
- Thermosipho melanesiensis (strain DSM 12029 / CIP 104789 / BI429): rpoZ, DNA-directed RNA polymerase subunit omega (A6LJ74; by sequence model); rpoC, DNA-directed RNA polymerase subunit beta' (A6LKB7; by sequence model); rpoB, DNA-directed RNA polymerase subunit beta (A6LKB8; by sequence model); rpoA, DNA-directed RNA polymerase subunit alpha (A6LLP1; by sequence model)
- Thermosynechococcus vestitus (strain NIES-2133 / IAM M-273 / BP-1): rpoZ, DNA-directed RNA polymerase subunit omega (Q8DGQ8; by sequence model); rpoB, DNA-directed RNA polymerase subunit beta (Q8DL55; by sequence model); rpoC1, DNA-directed RNA polymerase subunit gamma (Q8DL56; by sequence model); rpoC2, DNA-directed RNA polymerase subunit beta' (Q8DL57; by sequence model); rpoA, DNA-directed RNA polymerase subunit alpha (Q8DML0; by sequence model)
- Thermotoga maritima (strain ATCC 43589 / DSM 3109 / JCM 10099 / NBRC 100826 / MSB8): rpoB, DNA-directed RNA polymerase subunit beta (P29398; by sequence model); rpoC, DNA-directed RNA polymerase subunit beta' (P36252; by sequence model); rpoA, DNA-directed RNA polymerase subunit alpha (Q9X1I2; by sequence model); rpoZ, DNA-directed RNA polymerase subunit omega (Q9X214)
- Thermotoga neapolitana (strain ATCC 49049 / DSM 4359 / NBRC 107923 / NS-E): rpoZ, DNA-directed RNA polymerase subunit omega (B9K7W8; by sequence model); rpoC, DNA-directed RNA polymerase subunit beta' (B9KBJ4; by sequence model)
- Thermotoga petrophila (strain ATCC BAA-488 / DSM 13995 / JCM 10881 / RKU-1): rpoC, DNA-directed RNA polymerase subunit beta' (A5IJW2; by sequence model); rpoB, DNA-directed RNA polymerase subunit beta (A5IJW3; by sequence model); rpoZ, DNA-directed RNA polymerase subunit omega (A5ILC9; by sequence model); rpoA, DNA-directed RNA polymerase subunit alpha (A5IMB1; by sequence model)
- Thermotoga sp. (strain RQ2): rpoC, DNA-directed RNA polymerase subunit beta' (B1L934; by sequence model); rpoB, DNA-directed RNA polymerase subunit beta (B1L935; by sequence model); rpoZ, DNA-directed RNA polymerase subunit omega (B1LAZ3; by sequence model)
- Thermus aquaticus: rpoZ, DNA-directed RNA polymerase subunit omega (Q9EVV4); rpoC, DNA-directed RNA polymerase subunit beta' (Q9KWU6; by sequence model); rpoB, DNA-directed RNA polymerase subunit beta (Q9KWU7; by sequence model); rpoA, DNA-directed RNA polymerase subunit alpha (Q9KWU8)
